Pathway figure: Schematic model of how minocycline may inhibit TNF-Alpha-induced cell fusion
Paper: Minocycline impairs TNF-α-induced cell fusion of M13SV1-Cre cells with MDA-MB-435-pFDR1 cells by suppressing NF-κB transcriptional activity and its induction of target-gene expression of fusion-relevant factors. Julian Weiler, et al. Cell Commun Signal. 2019;17:71. PMC6604204, F11
Possible Homo sapiens genes, matched automatically to the figure's text: SRC, MMP9, MMP3, ICAM1
Possible Mus musculus genes, matched automatically to the figure's text: Src, Mmp9, Mmp3, Icam1

Caption: Schematic model of how minocycline may inhibit TNF-α-induced cell fusion. The intracellular signal transduction pathway by TNF-α was investigated in this study. When TNF-α binds to TNFR1, the downstream signal cascade is activated via TRAF2 recruitment and IκBα kinase complexes resulting in the release of the transcription factor NF-κB in M13SV1-Cre cells. Conjointly, the TNFR1-SRC interaction is abrogated during the signal processing of TNFR1-TRAF2. Minocycline inhibits TNFR1/TRAF2/IKK/IκBα/NF-κB signalling activity in M13SV1 cells, thereby suppressing the NF-κB-regulated target gene expression of putative cell fusion factors, such as MMP9 and ICAM1. Furthermore, SRC and TNFR1 expression was also suppressed by minocycline in M13SV1-Cre cells, which may additionally contribute to an impaired TNF-α induced TNFR1-NF-κB signalling. In contrast to M13SV1-Cre cells, minocycline in combination with TNF-α induces high NF-κB-regulated ICAM1 expression in MDA-MB-435-pFDR1 cancer cells. It is suggested that the release of MMP9 is responsible for the ICAM1 surface shedding that reduces the distance of the fusion partners, thus facilitating membrane merging and the initiation of the fusion process
